A compound

Properties
  Formula: C34H36MgN4O4
  Exact mass: 588.2587
  Mol weight: 588.98

Reactions
  8,12-Diethyl-3-vinylbacteriochlorophyllide d + H2O <=> this compound (R11511, EC 4.2.1.169)

Pathways
  Porphyrin metabolism (map00860)

This compound is 8,12-Diethylbacteriochlorophyllide d.
KEGG compound C21432

Cross-references
  PubChem: 329728055
  ChEBI: 190282
